Data on one enzyme class from the literature (BRENDA)

Natural substrates and products:
- (R)-3-hydroxy-3-methyl-5-oxovaleric acid + NADPH => (R)-3-hydroxy-3-methyl-5-hydroxyvaleric acid + NADP+; Sus scrofa [Beedle 1974]

Substrates and products:
- (3RS)-mevaldate + NADPH + H+ <=> (R)-mevalonate + NADP+; Sus scrofa [Beedle 1974]
- (S)-3-hydroxy-3-methyl-5-oxovaleric acid + NADH => (S)-3-hydroxy-3-methyl-5-hydroxyvaleric acid + NAD+; Sus scrofa [Beedle 1974]
- 4-cyanobenzaldehyde + NADPH => 4-cyanobenzylalcohol + NADP+; Sus scrofa [Beedle 1974]
- pyridine-3-carboxaldehyde + NADPH => pyridine-3-methanol + NADP+; Sus scrofa [Beedle 1974]

Cofactors:
- NADH (giving one-fifth of the rate obtained with NADPH); Sus scrofa [Beedle 1974]
- NADPH; Sus scrofa [Beedle 1974]

Inhibitors (-):
- Sodium aminobarbitone (1 mM, 48% inhibition, noncompetitive); Sus scrofa [Beedle 1974]
- Thiobarbituric acid (1 mM, 22% inhibition, noncompetitive); Sus scrofa [Beedle 1974]

KM:
- 0.09 mM for NADPH; Sus scrofa [Beedle 1974]
- 0.15 mM for 4-cyanobenzaldehyde; Sus scrofa [Beedle 1974]
- 0.26 mM for (3RS)-mevaldate; Sus scrofa [Beedle 1974]

Specific activity:
- 0.573 µmol/min/mg; Sus scrofa [Beedle 1974]

Source tissue:
- liver; Sus scrofa [Beedle 1974]

Molecular weight:
- 30000 Da (gel filtration); Sus scrofa [Beedle 1974]

Storage:
- -20°C, 3 months, 0% loss of activity; Sus scrofa [Beedle 1974]

Purification:
- ammonium sulfate precipitation, calcium phosphate gel, gel filtration; Sus scrofa [Beedle 1974]

Enzyme: EC 1.1.1.33: mevaldate reductase (NADPH).
Protein:
- Sus scrofa [Beedle 1974]

References:
[Beedle 1974] Beedle, A.S.; Rees, H.H.; Goodwin, T.W. Some properties and a suggested reclassification of mevaldate reductase (1974), Biochem. J., 139, 205-209.